# dimethylmaleate hydratase small subunit
KEGG ortholog K20453
Symbol: dmdB
EC: 4.2.1.85

[Reactions catalysed]
  2,3-Dimethylmaleate + H2O <=> (2R,3S)-2,3-Dimethylmalate (R03069)

[Pathways]
  Nicotinate and nicotinamide metabolism (map00760)
  Microbial metabolism in diverse environments (map01120)

[Functional classification]
  Enzymes > 4. Lyases > 4.2  Carbon-oxygen lyases > 4.2.1  Hydro-lyases > 4.2.1.85  dimethylmaleate hydratase

[Cross-references]
  COG: COG0066
  GO: 0047868

[References]
  Alhapel A et al. Molecular and functional analysis of nicotinate catabolism in Eubacterium barkeri. Proc Natl Acad Sci U S A 103:12341-6 (2006) doi:10.1073/pnas.0601635103
